Equation: (+)-copalyl diphosphate + H2O = phyllocladan-16alpha-ol + diphosphate
Left side:
- (+)-copalyl diphosphate [5α,9α,10β-labda-8(20),13-dien-15-yl diphosphate(3−)]: CHEBI:58635; formula C20H33O7P2, charge -3; SMILES C=C1CC[C@H]2C(C)(C)CCC[C@]2(C)[C@H]1CC/C(C)=C/COP(=O)([O-])OP(=O)([O-])[O-]
- H2O [water]: CHEBI:15377; formula H2O, charge 0; SMILES O
Right side:
- phyllocladan-16alpha-ol [phyllocladan-16α-ol]: CHEBI:53643; formula C20H34O, charge 0; SMILES CC1(C)CCC[C@@]2(C)[C@H]1CC[C@]13C[C@H](CC[C@@H]12)[C@](C)(O)C3
- diphosphate [diphosphate(3−)]: CHEBI:33019; formula HO7P2, charge -3; SMILES O=P([O-])([O-])OP(=O)([O-])O
Reaction SMILES (left to right): [H][C@@]12CCC(=C)[C@H](CC/C(C)=C/COP(=O)([O-])OP(=O)([O-])[O-])[C@@]1(C)CCCC2(C)C.[H]O[H]>>[H][C@]12CC[C@H]3C[C@]1(CC[C@@]1([H])C(C)(C)CCC[C@]21C)C[C@@]3(C)O.O=P([O-])([O-])OP(=O)([O-])O
Status: approved, chemically balanced.

Enzymes curated in Swiss-Prot (1 proteins, 1 organisms):
- Diaporthe amygdali (Fusicoccum amygdali): PaDC1 (B2DBF0; experimental; PMID:18391465)

Literature: PMID:18391465

Enzyme classification: EC 4.2.3.45, phyllocladan-16alpha-ol synthase
Cross-references: MetaCyc RXN-10775; KEGG R09686
Rhea entry RHEA:26430.
